Organism: Solanum lycopersicum (Tomato) (Lycopersicon esculentum)

Sub-pathway: 5-aminolevulinate from L-glutamyl-tRNA(Glu)
Step 2 of 2: Glutamate-1-semialdehyde 2,1-aminomutase, chloroplastic, UniProt Q40147, EC 5.4.3.8
  (S)-4-amino-5-oxopentanoate = 5-aminolevulinate [RHEA:14265]
  Cofactors: pyridoxal 5'-phosphate
  Location: Plastid, chloroplast

Pathway: protoporphyrin-IX biosynthesis (porphyrin-containing compound metabolism) in Solanum lycopersicum (Tomato) (Lycopersicon esculentum).
